MurR regulon
Staphylococcus capitis SK14, RegPrecise 3

Biological process: N-acetylmuramate utilization
Effector: N-acetylmuramate-6-phosphate
Regulator family: RpiR
Regulator locus tag: STACA0001_1172
Regulog: MurR - Staphylococcaceae
Regulator type: Transcription factor
Regulation mode: repressor
Size: 4 genes in 1 operons
Method: comparative genomics reconstruction; positions are relative to the first gene's start codon

Regulated operons:
- SA0184-murQ-murT-murR. Site: AATTGTAAACGTTTAATAATA at -65 (score 5.3). Genes: SA0184 (STACA0001_1175): Outer surface protein of unknown function, N-acetylmuramate-related; murQ (STACA0001_1174): N-acetylmuramic acid 6-phosphate etherase (EC 4.2.-.-); murT (STACA0001_1173): predicted N-acetylmuramate PTS system, IIBC components; murR (STACA0001_1172): predicted N-acetylmuramate-6-phosphate-responsive transcriptional regulator, RpiR family.
